Pathway figure: Reconstruction of Notch signaling pathway (target instance)
Paper: Multi-label multi-instance transfer learning for simultaneous reconstruction and cross-talk modeling of multiple human signaling pathways. Suyu Mei, et al. BMC Bioinformatics. 2015;16:417. PMC4697333, F3
Text mining of the figure suggests these Homo sapiens genes: WDR12, DLL3, MFAP2, FURIN, PIK3R2, SRC, ARRDC1, LEF1, AKT1, PIK3R1, RUNX3, ITCH, DTX2, LCK, ASCL1, ADAM17, CTNNB1, WWP1, EPN1, DLK1, DTX1, NUMB, SMAD3, CAMK4, APBB1, MDM2, SMAD1, NUMBL, CCNC, RND3, PRKCZ, NOTCH1, CHUK, APP, PSEN2, LFNG, PSEN1, CHAC1, CNTN1, EP300, ESR1, JAG2, JAG1, MAPK1, MAML1, MAML2, NOTCH2, MAPK3, PRKCQ, MIB1, ADAM10, SNW1, DLL4, GSK3B, SYNJ2BP, RBPJ, TCF3, YY1, RING1, SPEN, RYBP, FHL1, TP53, NCOR2, SKP2, RNF2, HDAC1, MAGEA1, CUL1, ASB2, HDAC2, BCOR, SAP30, JAK2, RELA, STAT3, JUN, BLOC1S1, HDAC9, MXD1, HEY2, HES1, SIN3A, HES6, MXD4, MNT

Caption: Reconstruction of Notch signaling pathway (target instance). The nodes and edges in green denote the signaling components and signaling PPIs of the experimental Notch signaling pathway. The nodes and edges in red denote the predicted signaling components and the derived signaling PPIs
